A Mathematical Model Of Cardiocyte Ca2+ Dynamics (CellML model, repository ModelEngineering/ExplorerSB)

Publication: PMID 10866940

This model runs in OpenCell and COR and the units are consistent throughout. It does not at present replicate the published results, most likely because there are a number of gating or switching processes described in the paper that were unable to be replicated precisely.
ABSTRACT: Cardiac contraction and relaxation dynamics result from a set of simultaneously interacting Ca(2+) regulatory mechanisms. In this study, cardiocyte Ca(2+) dynamics were modeled using a set of six differential equations that were based on theories, equations, and parameters described in previous studies. Among the unique features of the model was the inclusion of bidirectional modulatory interplay between the sarcoplasmic reticular Ca(2+) release channel (SRRC) and calsequestrin (CSQ) in the SR lumen, where CSQ acted as a dynamic rather than simple Ca(2+) buffer, and acted as a Ca(2+) sensor in the SR lumen as well. The inclusion of this control mechanism was central in overcoming a number of assumptions that would otherwise have to be made about SRRC kinetics, SR Ca(2+) release rates, and SR Ca(2+) release termination when the SR lumen is assumed to act as a simple, buffered Ca(2+) sink. The model was sufficient to reproduce a graded Ca(2+)-induced Ca(2+) release (CICR) response, CICR with high gain, and a system with reasonable stability. As constructed, the model successfully replicated the results of several previously published experiments that dealt with the Ca(2+) dependence of the SRRC (, J. Gen. Physiol. 85:247-289), the refractoriness of the SRRC (, Am. J. Physiol. 270:C148-C159), the SR Ca(2+) load dependence of SR Ca(2+) release (, Am. J. Physiol. 268:C1313-C1329;, J. Biol. Chem. 267:20850-20856), SR Ca(2+) leak (, J. Physiol. (Lond.). 474:463-471;, Biophys. J. 68:2015-2022), SR Ca(2+) load regulation by leak and uptake (, J. Gen. Physiol. 111:491-504), the effect of Ca(2+) trigger duration on SR Ca(2+) release (, Am. J. Physiol. 258:C944-C954), the apparent relationship that exists between sarcoplasmic and sarcoplasmic reticular calcium concentrations (, Biophys. J. 73:1524-1531), and a variety of contraction frequency-dependent alterations in sarcoplasmic [Ca(2+)] dynamics that are normally observed in the laboratory, including rest potentiation, a negative frequency-[Ca(2+)] relationship, and extrasystolic potentiation. Furthermore, under the condition of a simulated Ca(2+) overload, an alternans-like state was produced. In summary, the current model of cardiocyte Ca(2+) dynamics provides an integrated theoretical framework of fundamental cellular Ca(2+) regulatory processes that is sufficient to predict a broad array of observable experimental outcomes.
The original paper reference is cited below:
A Mathematical Model of Cardiocyte Ca2+ Dynamics with a Novel Representation of Sarcoplasmic Reticular Ca2+ Control, Steven M. Snyder, Bradley M. Palmer and Russell L. Moore, 2000, Biophysical Journal, 79, 94-115. PubMed ID: 10866940

Component Ca_influx_across_the_SR
  values: k1 = 0.2 first order rate constant
  Rate_Ca_influx_across_the_SR = k1 * (Ca_e - Ca_f)
Component Ca_movement_through_the_SRRC
  values: k_on1 = 2e+09 second order rate constant, k_off1 = 1400 first order rate constant, k_on2 = 1.3e+07 second order rate constant, k_off2 = 3.9 first order rate constant, k_s = 9 first order rate constant, cas1 = 0, cas2 = 0
  dCa2_S1_dt = k_on1 * Ca_f * S1 - k_off1^2 / (k_on1 * Ca_f) * Ca_2_S1
  dCa_S2_dt = k_on2 * Ca_f * S2 - k_off2 * Ca_S2
  r_o = cas1 * (1 - cas2)
  d(cas1)/dtime = dcas1_dt
  dcas1_dt = k_on1 * Ca_f * (1 - cas1) - k_off1^2 / (k_on1 * Ca_f) * cas1
  d(cas2)/dtime = dcas2_dt
  dcas2_dt = k_on2 * Ca_f * (1 - cas2) - k_off2 * cas2
  Rate_Ca_movement_through_the_SRRC = k_s * r_o * (Ca_s - Ca_f)
Component Ca_efflux_across_the_SR_by_NaCa_exchange
  values: Km_NaCaX = 3.6e-05 molar, Vmax_NaCaX = 0.0012 flux
  Rate_Ca_efflux_across_the_SR_by_NaCa_exchange = Vmax_NaCaX * Ca_f / (Km_NaCaX + Ca_f)
Component Ca_movement_between_the_fuzzy_space_and_cytosol
  values: kf = 2500 first order rate constant
  Rate_Ca_movement_between_the_fuzzy_space_and_cytosol = kf * (Ca_f - Ca_c)
Component Ca_uptake_by_SR_Ca_ATPase
  values: Km_s = 2.5e-07 molar, Vmax_s = 0.000525 flux
  Rate_Ca_uptake_by_SR_Ca_ATPase = Vmax_s * (Ca_c^2 - Ca_s^2 / 7000^2) / (Km_s^2 + Ca_c^2 + Ca_s^2 / 7000^2)
Component Ca_buffering_in_the_SR
  values: K_ons = 8772 second order rate constant, K_offs = 5.59654 first order rate constant, Bmax_s = 0.008 molar
  Rate_Ca_buffering_in_the_SR = K_ons * Ca_s * (Bmax_s - Ca_CSQ) - K_offs * Ca_CSQ
Component fuzzy_space_calcium
  values: Ca_f = 1.2e-07 molar, Rt = 1.5e-07 molar, Bmax_f1 = 0.0002 molar, Bmax_f2 = 0.0011 molar, Kb_f1 = 1.7e-05 molar, Kb_f2 = 1.3e-05 molar, V_f = 0.0013
  d(Ca_f)/dtime = (Rate_Ca_movement_through_the_SRRC - (Rt * (dcas1_dt + dcas2_dt) + Rate_Ca_movement_between_the_fuzzy_space_and_cytosol + Rate_Ca_efflux_across_the_SR_by_NaCa_exchange) + Rate_Ca_influx_across_the_SR) / (Bmax_f1 * Kb_f1 / (Ca_f + Kb_f1)^2 + Bmax_f2 * Kb_f2 / (Ca_f + Kb_f2)^2 + V_f)
Component cytosolic_calcium
  values: Ca_c = 1e-07 molar, Bmax_c = 0.00012 molar, dye_c = 0 molar, Kb_c = 9.6e-07 molar, Kb_dye = 2e-07 molar, V_c = 0.9287
  d(Ca_c)/dtime = (Rate_Ca_movement_between_the_fuzzy_space_and_cytosol - Rate_Ca_uptake_by_SR_Ca_ATPase) / (Bmax_c * Kb_c / (Ca_c + Kb_c)^2 + dye_c * Kb_dye / (Ca_c + Kb_dye)^2 + V_c)
Component SR_calcium
  values: Ca_s = 0.000201 molar, V_s = 0.07
  d(Ca_s)/dtime = (Rate_Ca_uptake_by_SR_Ca_ATPase - Rate_Ca_movement_through_the_SRRC) / V_s - Rate_Ca_buffering_in_the_SR
Component extracellular_calcium
  values: Ca_e = 0.002 molar
Component calsequestrin_bound_calcium
  values: Ca_CSQ = 0 molar
  d(Ca_CSQ)/dtime = Rate_Ca_buffering_in_the_SR
Component SRRC_fast_activating_binding_site
  values: S1 = 0 molar
  d(S1)/dtime = -dCa2_S1_dt
Component SRRC_slow_inactivating_binding_site
  values: S2 = 0 molar
  d(S2)/dtime = -dCa_S2_dt
Component Ca_bound_to_the_SRRC_fast_activating_binding_site
  values: Ca_2_S1 = 0 molar
  d(Ca_2_S1)/dtime = dCa2_S1_dt
Component Ca_bound_to_the_SRRC_slow_inactivating_binding_site
  values: Ca_S2 = 0 molar
  d(Ca_S2)/dtime = dCa_S2_dt